Ganglioside Lex-GM1(d18:1(4E))
==============================

SwissLipids class SLM:000758512.
Synonyms: alpha-L-fucosyl-(1->3)-[beta-D-galactosyl-(1->4)]-N-acetyl-beta-D-glucosaminyl-(1->3)-beta-D-galactosyl-(1->3)-N-acetyl-beta-D-galactosaminyl-(1->4)-[N-acetyl-alpha-neuraminosyl-(2->3)]-beta-D-galactosyl-(1->4)-beta-D-glucosyl-(1<->1')-ceramide(d18:1(4E))(1-)
Parent class: alpha-L-fucosyl-(1->3)-[beta-D-galactosyl-(1->4)]-N-acetyl-beta-D-glucosaminyl-(1->3)-beta-D-galactosyl-(1->3)-N-acetyl-beta-D-galactosaminyl-(1->4)-[N-acetyl-alpha-neuraminosyl-(2->3)]-beta-D-galactosyl-(1->4)-beta-D-glucosyl-(11')-ceramide(1-)
Formula: C76H128N4O45R
SMILES: O([C@@H]1[C@H](O[C@@H](OC[C@@H]([C@@H](/C=C/CCCCCCCCCCCCC)O)NC(*)=O)[C@@H]([C@H]1O)O)CO)[C@H]2[C@@H]([C@H]([C@H]([C@H](O2)CO)O[C@H]3[C@@H]([C@H]([C@H]([C@H](O3)CO)O)O[C@H]4[C@@H]([C@H]([C@H]([C@H](O4)CO)O)O[C@H]5[C@@H]([C@H]([C@@H]([C@H](O5)CO)O[C@H]6[C@@H]([C@H]([C@H]([C@H](O6)CO)O)O)O)O[C@@H]7O[C@H]([C@H]([C@H]([C@@H]7O)O)O)C)NC(C)=O)O)NC(C)=O)O[C@@]8(C[C@@H]([C@H]([C@@](O8)([C@@H]([C@@H](CO)O)O)[H])NC(C)=O)O)C(=O)[O-])O
ChEBI: CHEBI:142178
Lipid structures in the class: 85